A drug

[Properties]
Formula: C8H15O2. Na
Exact mass: 166.0970
Mol weight: 166.19

[Efficacy]
Pharmaceutic aid (stabilizing)

This drug is Sodium caprylate (NF).
KEGG drug D08999

[Cross-references]
CAS: 1984-06-1
PubChem: 96025682
LigandBox: D08999
NIKKAJI: J43.159A
